BNS1 (SGD:S000003462)
GO-CAM causal activity model. Organism: Saccharomyces cerevisiae S288C.

Annotated activities:
- BNS1 acts in negative regulation of protein localization to nucleolus (happens during mitotic anaphase A; input CDC14) [genetic interaction: PMID 14551257]
- BNS1 acts in meiotic cell cycle [genetic interaction: PMID 10564265]
- BNS1 has no recorded molecular function [no data found: GO_REF:0000015]
Other statements:
- BNS1 has no recorded location [no data found: GO_REF:0000015]